Reaction: aromatic alcohol:NADP+ oxidoreductase
KEGG reaction R01488

Equation
Aromatic primary alcohol + NADP+ <=> Aromatic aldehyde + NADPH + H+

Compounds
* NADPH (C00005, C21H30N7O17P3)
* NADP+ (C00006, C21H29N7O17P3)
* H+ (C00080, H)
* Aromatic aldehyde (C00193, C7H6O)
* Aromatic primary alcohol (C03485, C7H8O)

Substrate-product pairs
* NADPH / NADP+ (RC00001)
* Aromatic aldehyde / Aromatic primary alcohol (RC00116)

Enzymes
* aryl-alcohol dehydrogenase (NADP+) (EC 1.1.1.91)

Comment
* general reaction

Cross-references
* RHEA: 17764
